CCDC155: innate immunity interactions
Curated in InnateDB. Organism: Homo sapiens.

BCL2L2 interacts with CCDC155 (physical association). two hybrid, PMID 25416956